Organism: Saccharomyces cerevisiae S288c
Source: YEASTRACT+ (part 1 of 5)
Targets: 3964 genes: 0 with DNA binding evidence, 3964 with expression evidence, 0 with both
Sign: positive means that the factor raises the gene's expression

RNA-seq analysis - WT vs TF Deletion (indirect evidence; Loll-Krippleber 2017, PMID 28916784). Strain BY4741. Condition: Yeast cultures were grown in yeast extract-peptone-dextrose to mid-log phase. Genes negatively regulated (893):
YBR089W, TIM12, YBR096W, CMD1, MRPL36, AGP2, CKS1, ATG42, SUP45, RPB5, TOS1, UMP1, EHT1, FTH1, OM14, VVS1, GPX2, ENP1, DUT1, TRS20, RIB5, TAE1, MIC12, REI1, SLM6,
MRPL37, SDH8, MRPL27, BSD2, CTP1, PAU24, COS2, KRR1, MIC10, KAR4, SPB1, POF1, YCL042W, GLK1, SRO9, GRX1, LSB5, RRP7, RNQ1, AGP1, ILV6, CWH36, CDC10, MRPL32, PHO87,
PER1, IMG1, THR4, IMG2, RSA4, FUB1, YCR102C, YCR102W-A, ADH7, HXT15, PHO13, GCS1, HBT1, FMP45, SHR3, NHP2, RTN2, MRPL11, PPH22, INH1, PAR32, YDL172C, UGX2, SFA1, FAP7,
CDC9, ENT1, STE7, YDL144C, CCT4, STF1, HNT1, RRP42, QRI1, PMT1, SRP14, YDL086W, YET3, COX9, UBC9, LHP1, ARP2, DIA3, NOP1, YDL012C, ATP16, MIX14, ARO3, EHD3, ENA5,
ENA2, ENA1, HEM13, BAP3, PST1, UBC5, FMP16, PAA1, RLI1, UBC13, GRX3, TVP15, ARX1, ALT2, MRX14, MRPL1, YDR133C, MKC7, GIR2, RPA14, ACL4, TAF10, SUP35, HMO1, CSN9,
YDR187C, CCT6, RVB1, SPC19, TCP1, HTB1, FMN1, HSP78, GLO2, MGP12, MHR1, ATP5, PRO1, SRB7, SSF2, DAD4, MRPL35, MRPS28, FCF1, HXT7, HXT6, TRR1, TRP4, BCP1, ATP17,
SDH6, ARO10, ATO3, URH1, PDR15, TIF35, PPM1, MRPL28, UGO1, RPL27B, YDR476C, CWC21, SLD5, PUF6, PLM2, LPP1, GNP1, YDR509W, SDH7, SNA2, QCR7, HSP31, FIT1, DLD3, DSF1,
HPA3, SIT1, PRB1, FRD1, UTR2, CYC7, UTR4, RIP1, GIM4, IRC22, NUG1, YER010C, PRE1, BIM1, GCD11, CHO1, SMB1, CHZ1, SAH1, TPA1, RSM18, HOM3, PET117, RNR1, PUP3,
RAD51, SSA4, YER137C, FTR1, LSM5, BUR6, TMT1, SNZ3, FMP32, FET5, YPT1, EPL1, LPD1, SMX2, GNA1, HSP12, SPB4, RPN11, YFR006W, MIC19, YFR018C, HIS2, YFR035C, CDC26, RSC8,
KEG1, PRE4, HXK1, COS12, YGL262W, ZRT1, FZF1, RTG2, ANK1, MTC3, NIF3, MDM34, SKI8, COX13, GTS1, RCK1, AMS1, CEG1, SOH1, MET13, ARO5, MLC1, SEH1, SRM1, YGL088W,
MMS2, DBP3, HNM1, YGL069C, MNP1, DUO1, DST1, YGL041C, AGA2, TRP5, PIB2, CKB1, JAC1, ERG4, SCL1, EFM5, SEC9, ERV1, GSC2, NQM1, YGR050C, YGR051C, ERG25, SPT4, YGR064W,
YGR079W, TWF1, TOM20, MRP13, PIL1, CTT1, NOP7, CLB1, PHB1, PRE9, TPO2, NAT2, YGR153W, CYS4, CBP4, ERG1, PBP1, QCR9, TYS1, HGH1, CRH1, PDX1, CIR1, ZPR1, RSM27,
YGR219W, MRPL9, AMA1, BNS1, PHB2, MIC26, PUP2, GND2, BUD32, CAB4, BGL2, COS6, COS8, ARN1, VMR1, GOS1, MRP4, OSH7, QCR10, TIM10, SOD2, YSC84, ARG4, ERC1, YHR033W,
PUT2, CIC1, YHR054C, SSF1, RRP4, PCL5, NOP10, PTC7, LRP1, GAR1, GRE3, DMA1, LSM12, CIA2, YHS7, IGO2, ARO9, SPS100, CRP1, SPO12, DBP8, NMD3, CTR2, IKI1, ERG9,
AIM20, COA1, CCT2, AXL2, RRT14, QDR2, FMC1, BMT5, LYS12, AIM19, MAM33, RNR3, GVP36, APQ12, CAP2, EMC5, ATG45, RPB3, SNL1, TIR3, NAS2, BET1, SQT1, YVH1, LYS1,
YPS6, YJL218W, REE1, ACO2, RPS14B, MNN5, GON7, RFA3, TOH1, QCR8, CIS3, TIM17, RPB4, ALB1, ASF1, PAM16, MRPL49, CCT3, RPC17, CCT8, COX16, AVT1, MDE1, CPR7, PET191,
ANB1, CDC8, RPA12, ARP3, YAE1, HAM1, NPA3, OPI3, MOG1, MIR1, TMH11, RPL43B, JJJ3, YJR098C, CPA2, STE24, ATP2, YJR124C, TIM8, MGM101, DAN1, THI11, HXT16, TRP3, EMC3,
MNN4, MIA40, MST1, ACP1, MTR2, STE3, EBP2, PIR1, PIR3, RPS27A, NNR2, MCR1, RPC25, MRP8, SDH3, MRPL31, PGM1, SRP21, RAD27, APE1, CWP1, YJU3, YNK1, YKL066W, MAK11,
ATP7, ARC19, MRT4, MRP17, MRPL13, MEH1, RSC4, DBP7, GMH1, DID2, GAP1, YKR041W, SHB17, RHO4, TFA2, PAM17, BET3, AIM29, RPF2, MRPL20, SRP40, PTR2, GEX2, POM33, HIF1,
EMC6, SOF1, COX17, DRS1, RTT109, SSL1, RLP24, MEU1, SDO1, AAT2, SMF3, COX12, ERG3, MEF1, SIC1, EMP46, LCL2, CCW12, RRN5, PUT1, PCD1, UPS2, DPH5, CBF5, TOS4,
EMG1, HCR1, PWP1, NOP56, YLR198C, COQ9, MSS51, QRI5, HMX1, TUB4, CRR1, FRE1, UTP13, CDC42, SSP120, BOP2, DCS1, SMD2, PUT7, NNT1, COQ11, GCD7, SEC72, YLR294C, ATP14,
YHC1, EXG1, HRI1, ATG39, MRPL15, NIT3, ILV5, ATG33, YLR363W-A, RPS22B, ARC18, STP3, CCW14, COX8, GAG1, INA1, RPN13, DIF1, CAR2, LSM3, YLR460C, COX14, MSC1, RSC9, SEC65,
CUE4, GIM5, PRE8, TUB1, ATP18, SUR7, YOX1, APT1, UNG1, TRM9, ERV25, GLO1, YPT7, MIX17, AIM34, HXT2, YMR013W-A, UBC7, YMR027W, ARA2, ARG80, FET3, ARG7, ABF2, SEC14,
AIP1, UTP15, SPG4, MED11, PKR1, RRB1, TIF34, NUP53, MRPS8, ALD3, PAI3, SIP18, ADD37, SPG5, RAD14, TOM40, MRPL44, TAF9, DFG5, CUS1, GAD1, HOR7, COX7, TIF11, SCS7,
MRPL33, HAS1, YMR294W-A, GSR1, LIP1, YMR304C-A, SCW10, NIP1, ELP6, COS1, SNZ2, KRE1, RFA2, ZIM17, KRI1, MRPS18, BXI1, TOS6, RFC3, PCL1, MRPL10, GOR1, ALP1, LYP1, IST1,
YIF1, GIS2, TEX1, MRPL17, NAR1, CSL4, ALG9, YNL193W, IPI3, MRPL22, PSD1, BNI5, GIM3, RPC31, MFA2, MEP2, AAH1, SRV2, FYV6, KRE33, TOM22, NRK1, ESBP6, NAF1, DMA2,
YNL114C, RPC19, CYB5, MIC27, OCA1, RPS7B, SWS2, EOS1, IMP4, MLF3, RPL9B, NOP2, COX5A, YNL040W, IDH1, BCL1, HHT2, HHF2, PBI2, SIS1, MRP7, RLP7, LRO1, SMM1, RCF2,
MRPL50, ARC35, MRPS12, RSM19, DBP6, AGA1, TRM112, LYS9, YNR071C, MAN2, FRE7, GRE2, PEX11, RRP40, CDC33, VPS68, TRM11, ZEO1, PHM7, ATG19, BRX1, SDH5, ARG1, DDR2, NOP12,
PRE6, MDM38, YOL014W, PLB3, RCL1, CSI2, RPB11, UTP23, HSP10, SFM1, TOM6, CYT1, CDC21, OST3, RPT5, GCY1, IRC14, IDH2, PNO1, YOR146W, MRPL23, PUP1, PET123, GSP2, TUF1,
MCA1, NOC2, DSC3, RPB8, ISU2, WTM2, MGE1, RPL33B, TMA16, GCD1, FSF1, YTM1, CAF20, YOR277C, FSH3, PLP2, RDL1, RDL2, YOR289W, RRS1, MUM3, MBF1, YOR309C, NOP58, DGK1,
FAA1, PRO2, SNC2, PUT4, SNX3, PRT1, PRE10, SCP1, RAD17, ALD4, FIT2, FIT3, ERR1, ERR2, SAM3, ATP15, DIM1, CIN2, RVB2, CHP1, GRE1, NIP7, GUP2, MF(ALPHA)1, RTC6,
MRPL40, OYE3, PEP4, NOP53, SPC29, MRP51, CAR1, ELP4, MGR2, NOG1, RPS9A, YPL080C, ATP4, MFM1, GRX5, KTR6, ARL3, YPL044C, NOP4, RMI1, TIF6, YPR016W-A, ATP20, HTS1, VMA13,
TIF5, NHP6A, YPR053C, ARO7, OPY2, GRS2, MRPL51, RPN7, RPC40, TOM5, MSS18, RRP9, YPR142C, PIN3, TPO3, TDA6, AOS1, SMX3, RPO26, SCEI, ECM1, BOL3, RBG1, POP5, MAK16,
PMT2, CCR4, RFA1, SEN34, SFT2, MAP2, MRP21, PRX1, SEC17, COR1, PRE7, ERD2, URA7, HEK2, YBL028C, NCL1, LAA2, SLA1, LDB7, HTA2, HTB2, HHF1, HHT1, CPP1, SCO2,
CDS1, HMT1, PDX3, CSG2, ATP3, TRM7, BAP2, ALG14, HSP26, RPG1, RFC5, POL30, PRY1, ICS3, DLS1, YJL064W, MRPL8, MHP1, YCL012C, EGO2, PCC1, LYS20, DPI8, LYS21, VMA9,
MCO10, SPO24, YJL047C-A, YER145C-A, DPC13, ATG44, MRA1, YAL059C-A, YFR034W-A, YFR036W-A, YFR052C-A, YHL046W-A, YHR032W-A, YHR137C-A, YKL156C-A, YKR035C, YLR437C-A, YOR073W-A

RNA-seq analysis - WT vs TF Deletion (indirect evidence; Loll-Krippleber 2017, PMID 28916784). Strain BY4741. Condition: Grown overnight in SDI0  (1.7% yeast nitrogen base lacking inositol, 5% ammonium sulfate, and 2% dextrose), after which diluted and grown in SDI50 (SDI0 + 50 μM inositol, and 1 mM choline) at 30 °C to an absorbance of 0.7 at 600 nm. Transcription factor gene deletion. Genes negatively regulated (1061):
YBR089W, TIM12, YBR096W, CMD1, YBR116C, TKL2, MRPL36, SHE3, CKS1, YBR137W, ATG42, SUP45, RPB5, TOS1, YSY6, SEC66, UMP1, ECM31, EHT1, RPS6B, MBA1, YBR190W, RPL21A, YBR191W-A, KTR4,
ERV15, OM14, DAD3, GPX2, MRPS5, DUT1, TRS20, TAE1, MIC12, MRPL37, SDH8, UBX7, MRPL27, APM3, BSD2, PAU24, MIC10, POF1, YCL042W, GLK1, GRX1, LSB5, MXR2, RRP7, CWH36,
RER1, MRPL32, RVS161, HTL1, HSP30, RIM1, PHO87, PER1, IMG1, IMG2, SOL2, FUB1, YCR090C, YCR102C, YDL241W, PHO13, YPD1, PTP1, HO, GCS1, HBT1, FMP45, SHR3, NHP2, RTN2,
MRPL11, ARF1, RPL35A, PPH22, RPL41A, INH1, DLD2, PAR32, YDL172C, SFA1, FAP7, CDC36, CDC9, ENT1, RPL35B, STF1, RPP1B, HNT1, EXP1, YFH1, TMA17, QRI1, PMT5, SRP14, MDH3,
RPL31A, YET3, COX9, UBC9, PSA1, MRP10, ARP2, RTK1, YDL023C, GPD1, ERP3, TSC13, YDL012C, APC11, ATP16, YRB1, RPS11A, MIX14, CPP3, ENA5, ENA2, ENA1, RSM10, HEM13, BAP3,
PST1, AIM7, RPS13, FMP16, PAA1, PET100, TVP23, SSS1, UBC13, TVP15, YDR114C, MRX14, MRPL1, RUB1, MKC7, KGD2, RPA14, TAF10, HSP42, SDH4, CSN9, YDR187C, CCT6, SPC19, COQ4,
TCP1, AHA1, SPR28, HTB1, YDR230W, COX20, MRPL7, HSP78, GLO2, MHR1, ATP5, PRO1, HNT2, SRB7, GIC2, DAD4, MRPL35, TIM11, MRPS28, HXT7, HXT6, MRP1, TRR1, ATP17, LSM6,
SDH6, ARO10, IAT4, URH1, RPB7, PDR15, DFM1, YDR417C, RPL12B, TIF35, PPM1, RPS17B, RPS18A, MRPL28, STP1, RPL27B, CWC21, VPS60, RSM28, LPP1, GNP1, YDR509W, SDH7, EMI1, GRX2,
EMI2, EUG1, SNA2, HLR1, QCR7, HSP31, FIT1, DLD3, DSF1, YEL068C, SIT1, UTR2, CYC7, UTR4, HYP2, MTC7, RIP1, TIM9, GTT3, GLC3, GIM4, IRC22, NTF2, YER010C, PRE1,
BIM1, CHO1, SMB1, ISD11, RSM18, RPL34A, PET117, YER066C-A, RGI1, RNR1, TDA2, RPS24A, YOS1, YER079W, SBH1, AIM11, PUP3, SSA4, RPL23B, RPS26B, GLC7, FTR1, LSM5, SPI1, MYG1,
BMH1, FMP10, FMP32, YPT1, AGX1, EPL1, LPD1, SMX2, GNA1, MDJ1, HSP12, SEC4, YPI1, RPN11, SAD1, UBP6, MIC19, GSY1, IGD1, QCR6, YFR035C, CDC26, RSC8, ERJ5, KEG1,
PRE4, HXK1, COS12, YGL262W, FZF1, RTG2, ANK1, TAN1, MTC3, VRG4, EDC1, NIF3, MDM34, YGL218W, SKI8, EMP24, COX13, COX4, YGL185C, GTS1, YIP5, RPL9A, CEG1, CWC23, SOH1,
MET13, SNF4, MLC1, RPL28, YGL102C, YGK1, SEH1, SRM1, YGL088W, MMS2, GUP1, MPC1, HNM1, RPB9, YGL069C, MNP1, DUO1, RAD6, ERV14, DST1, YGL041C, PNC1, RPL24A, RPL30, GET1,
CKB1, JAC1, SCL1, MPO1, COG7, EFM5, STF2, VMA7, DPC29, RPS25A, MSP1, GSC2, RPL26B, NQM1, YGR050C, MUP1, SPT4, YGR064W, MRPL25, TWF1, TOM20, MRP13, RPL11B, PIL1, CTT1,
VOA1, RPS23A, FHN1, PHB1, PRE9, BTN2, RPL24B, GTR2, CLC1, YIP1, CBP4, ERG1, YGR182C, QCR9, TYS1, CRH1, PDX1, XKS1, MVB12, CIR1, SER2, TRX2, RSM27, YGR219W, MRPL9,
TOS2, AMA1, NAS6, MIC26, CPD1, SOL4, PUP2, RTT102, CAB4, COS8, ARN1, GOS1, AIM17, MRP4, LAG1, RPL14B, OSH7, QCR10, TIM10, SOD2, RPL27A, ARD1, YSC84, YSC83, RPS27B,
PUT2, RRF1, VMA10, DOG2, YHK8, COX6, NOP10, PTC7, RTC3, GAR1, GRE3, COX23, LSM12, CIA2, IGO2, ARO9, SPS100, RPL42B, RPC10, CRP1, MRPL6, LIN1, REC104, LNP1, EGD2,
AIM18, CRG1, COA1, YIL141W, AXL2, OM45, RPL16A, AYR1, QDR2, SDP1, YIL108W, FMC1, AIM19, SEC28, MAM33, RPS24B, RNR3, GPP1, RPL34B, AGE2, GVP36, APQ12, CAP2, EMC5, ATG45,
HIS6, SNL1, TIR3, NAS2, BET1, AIM21, SEC11, LYS1, YJL218W, PEX2, ACO2, RPS14B, RPS22A, RPL39, BUD19, GON7, PFD1, RPL17B, TOH1, QCR8, FMP33, HSP150, TIM17, RPB4, RPS21B,
PAM16, MRPL49, RPC17, COX16, TDH2, SPC1, PEX39, GPI14, MDE1, CPR7, PET191, ANB1, CDC8, RPA12, ARP3, RFC2, HAM1, OPI3, MOG1, CDC11, MIR1, AIM24, TMH11, STE18, RPL43B,
RSM26, SOD1, RSM7, ILM1, DMO1, ATP2, XPT1, TIM8, MGM101, DAN1, HXT16, YRA2, TRP3, ADD66, MNN4, MIA40, MST1, SDS22, ACP1, FAT3, MTR2, RPL17A, STE3, MRPL38, YKL169C,
MRP49, MCD4, PIR1, PIR3, RPS27A, NNR2, MCR1, SDH1, MRP8, SDH3, MRPL31, CMC1, SRP21, RAD27, ABF1, CWP1, YKL091C, CYT2, SRX1, MDH1, PSG1, LHS1, YNK1, YKL066W, BLI1,
PRI2, UGP1, SWD2, ATP7, ARC19, CAP1, SFT1, RPL14A, MRP17, DID4, MRPL13, MEH1, RSC4, YKR012C, PRY2, MIC60, GMH1, DID2, SPC34, PLN1, RPS21A, TFA2, PAM17, CCP1, GPT2,
BET3, AIM29, DAD2, MRPL20, SRP40, PTR2, RPL40B, COF1, SDH2, HSP104, SSA2, POM33, EMC6, COX17, MEU1, SDO1, AAT2, COX12, RPS0B, RPL22A, BUD28, MEF1, RPL10, YLR076C, SIC1,
LCL2, CCW12, TML25, SRN2, RKM5, SMD3, PCD1, RPS31, UPS2, TFS1, TOS4, RPL37A, EMG1, UPS1, PWP1, NOP56, COQ9, MSS51, QRI5, TUB4, CPR6, YLR217W, COA4, SSP120, GSY2,
TMA7, SEC22, SMD2, NNT1, COQ11, GCD7, SEC72, YLR294C, ATP14, YHC1, HRI1, ATG39, MRPL15, RPL38, TMA10, RPS25B, NIT3, ILV5, ATG33, RPS22B, ARC18, CSR1, RPS29A, COX8, RPL31B,
INA1, CAR2, LSM3, MRPL4, RPS1A, RPL6B, YLR460C, YML131W, ERO1, COX14, MSC1, RSC9, NDI1, SEC65, CUE4, TSL1, YML094C-A, GIM5, PRE8, ATP18, BET5, RCF1, TSA1, YOX1, RPS18B,
RPS17A, APT1, UNG1, ERV25, MRPL39, GLO1, YPT7, MIX17, AIM34, YMR013W-A, UBC7, MRPL3, FAR8, RSF1, BUB2, FET3, ABF2, SEC14, PGM2, SPG4, MED11, FOL3, ASC1, YMR122C, PKR1,
RPS16A, IMP1, AIM36, MRPS8, ALD3, PAI3, SIP18, ADD37, MRPS17, SPG5, MRPL24, RPL36A, TOM40, ERG12, MRPL44, MTF1, RPS10B, TAF9, RPL20A, GAD1, HOR7, COX7, TIF11, SAP30, PPA2,
SCS7, MRPL33, GOT1, YMR294W-A, GSR1, LIP1, YMR304C-A, SCW10, NIP1, GLC8, ELP6, COS1, EGT2, LEM3, KRE1, RFA2, ZIM17, MRPS18, BXI1, RPS19B, RPL18B, TOS6, RFC3, PCL1, MRPL10,
GOR1, ALP1, LYP1, IST1, YIF1, GIS2, MRPL17, PDR16, SSU72, MRPL19, RPS3, MRPL22, PSD1, BNI5, RPL42A, IGO1, GIM3, MFA2, TOM22, NRK1, ESBP6, MRP35, DMA2, YNL114C, RPC19,
YNL108C, MIC27, OCA1, RAS2, RPS7B, END3, SWS2, TOM7, RPL9B, COX5A, YNL046W, YIP3, YNL043C, YNL040W, HHT2, HHF2, KTR5, PBI2, SIS1, LST8, MRP7, CIT1, CSE2, RCF2, MRPL50,
SOL1, EGO4, ARC35, MRPS12, RSM19, MRX15, YNR061C, DSE4, MAN2, HPF1, FRE7, GRE2, YOL150C, DCP1, PEX11, RRP40, CDC33, VPS68, RPL25, RPS19A, ZEO1, COQ3, PHM7, ATG19, ATP19,
DSC2, SDH5, NBA1, GPD2, YOL057W, GPM3, DDR2, RPS15, RPP2A, PRE6, SIL1, MIM1, TSR4, HTZ1, COQ10, CSI2, RPB11, ERP4, HSP10, SFM1, STI1, CIN5, TOM6, YNG1, CYT1,
CDC21, OST3, RPS7A, KTR1, YOR102W, OST2, PFY1, CAT5, YOR131C, MRPL23, PUP1, PET123, RPS28A, DCS2, RPS30B, TUF1, LIP5, RPB10, AIM41, DSC3, RPB8, YOR225W, ISU2, MGE1, RPL33B,
TMA16, SEC63, TPO4, CAF20, YOR277C, FSH3, RDL2, MPD1, YOR289W, RPS10A, MUM3, MBF1, RPL20B, FAA1, SNC2, PUT4, SNX3, PRT1, PRE10, RPS12, ALD4, FIT2, FIT3, HSP33, ERR2,
SAM3, ATP15, CUB1, RPL36B, CIN2, YPL238C, SUI3, VMA11, CHP1, GRE1, ETL1, UIP4, RTC6, CBC2, MRPL40, OYE3, SVS1, RPL33A, YPL142C, MRP51, CAR1, INA17, MGR2, MSY1, RPS6A,
YDC1, RPS9A, ATP4, GRX5, KTR6, MET31, EGD1, RMI1, SWI1, RET3, LSP1, TIF6, ATP20, CCL1, YOP1, HTS1, NHP6A, YPR053C, YPR099C, MRPL51, RPL11A, PIS1, SCD6, RPS23B, TOM5,
PIN3, GPH1, RHO1, MRP2, AOS1, SMX3, RPO26, QCR2, VAR1, SCEI, Q0255, COX3, Q0297, ECM1, BOL3, RBG1, POP5, CCR4, ERP2, SSA1, YAL004W, RFA1, SFT2, ATP1, MRP21,
RPL23A, PRX1, CMC2, PIN4, SEC17, COR1, PRE7, ERD2, HEK2, PET9, LSM2, NCL1, HAP3, LAA2, LDB7, HTA2, HTB2, COQ1, UGA2, HHF1, HHT1, CPP1, POA1, SCO2, CDS1,
PDX3, SCO1, ATP3, RFS1, YBR053C, TSC3, TRM7, NRG2, HSP26, RPG1, RFC5, POL30, PRY1, YJL067W, MPM1, DLS1, YJL064W, MRPL8, COA3, LOG1, IRC18, TAD2, KAR2, MAD2, YCL012C,
EGO2, PCC1, YDR524C-B, YGL041C-B, YHR007C-A, DPI8, YLR361C-A, VMA9, MCO10, SPO24, YJL047C-A, SUS1, YDR524W-C, CMI8, YER145C-A, DPC13, ATG44, MRA1, YPR170W-B, YBL006W-A, YEL034C-A, YEL020C-B, YER067C-A, YFR010W-A, YFR036W-A,
YFR052C-A, YHL030W-A, YHR137C-A, YIL156W-A, YKL156C-A, YKR035C, YLR437C-A, YMR272W-A, YPL250W-A, YPR160W-A, YPR160C-A

RNA-seq analysis - WT vs TF Deletion (indirect evidence; Loll-Krippleber 2017, PMID 28916784). Strain BY4741. Condition: Grown overnight in SDI50 (1.7% yeast nitrogen base lacking inositol, 5% ammonium sulfate, 2% dextrose, 50 μM inositol, and 1 mM choline), after which diluted and grown in SDI50 at 30 °C to an absorbance of 0.7 at 600 nm. Transcription factor gene deletion. Genes negatively regulated (1461):
YBR089W, TIM12, YBR096W, CMD1, YBR116C, TKL2, MRPL36, TPS1, SHE3, CKS1, YBR137W, ATG42, SUP45, MRPS9, RPB5, CNS1, IFA38, TOS1, YSY6, POP7, SEC66, UMP1, ECM31, EHT1, MBA1,
NTC20, MED8, KTR4, LDH1, FTH1, ERV15, MCX1, OM14, ABD1, GPX2, ENP1, HIS7, MRPS5, DUT1, TRS20, TAE1, MIC12, MRPL37, SDH8, UBX7, YBR277C, PAF1, MRPL27, YBR284W, APM3,
BSD2, MAL32, KRR1, MIC10, KAR4, SPB1, PBN1, POF1, PDI1, YCL042W, GLK1, GRX1, LSB5, MXR2, STE50, RRP7, RNQ1, CWH36, RER1, CDC10, MRPL32, RVS161, PGK1, YCR013C, PET18,
HSP30, RIM1, SYP1, PHO87, PER1, IMG1, RSC6, IMG2, SOL2, FUB1, PAT1, TRX3, YCR102C, PHO13, GCS1, SHS1, SHR3, NHP2, RTN2, MRPL11, TRM8, PPH22, INH1, DLD2, PAR32,
YDL172C, UGX2, SFA1, FAP7, CDC36, ENT1, RPN5, YDL144C, CCT4, STF1, HNT1, EXP1, YFH1, NUP84, RRP42, TMA17, QRI1, BUG1, RPN6, SRP14, YDL086W, YDL085C-A, MDH3, YET3, COX9,
PEX19, UBC9, MRP10, ARP2, RTK1, YDL023C, GPD1, GPM2, RPN4, ERP3, TSC13, NOP1, YDL012C, APC11, RPT2, ATP16, TRP1, MIX14, EHD3, ENA5, ENA2, ENA1, RSM10, HEM13, BAP3,
TPI1, DET1, EMC10, TGL2, UBC5, YDR061W, AIM7, DOS2, FMP16, PAA1, PET100, TVP23, RRP1, RLI1, UBC13, GRX3, TVP15, ARX1, TMS1, YDR114C, MRX14, MRPL1, TRM1, DPB4, YDR133C,
MKC7, TAF12, EKI1, KGD2, GIR2, RPA14, ACL4, CWC15, TAF10, CDC37, HSP42, HMO1, RSM24, UBC1, SDH4, CSN9, YDR187C, CCT6, SLY1, RVB1, NUP42, SPC19, RAV2, COQ4, MSC2,
TCP1, AHA1, HTB1, PCF11, YDR230W, COX20, FMN1, MRPL7, HSP78, MSW1, GLO2, DPP1, MGP12, INM2, MHR1, ATP5, PRO1, GPI11, HNT2, SRB7, GIC2, SSF2, OMS1, MRPL35, TIM11,
YDR327W, SKP1, PEX3, GPI8, MRPS28, FCF1, HXT7, HXT6, MRP1, TRR1, TRP4, GGA1, SEM1, KEI1, VPS74, ATP17, SDH6, ARO10, IAT4, SPT3, RPT3, URH1, RPB7, MRP20, DFM1,
RRP17, YDR415C, RPN9, TIF35, PPM1, MRPL28, STP1, UGO1, RPL27B, YDR476C, SNF1, CWC21, VPS60, MZM1, RSM28, PUF6, ITR1, SAM2, LPP1, GNP1, YDR509W, SMT3, SDH7, EMI1, GRX2,
EMI2, SNA2, QCR7, YDR541C, DLD3, DSF1, YEL068C, SIT1, PRB1, UTR2, CYC7, UTR4, RAD23, HYP2, RIP1, TIM9, GTT3, EDC3, GLC3, GIM4, IRC22, NOP16, YER010C, PRE1, HEM14,
BIM1, RPN3, CHO1, SMB1, CHZ1, YER034W, ISD11, RSM18, PIC2, PET117, THO1, YER066C-A, RGI1, RNR1, ICP55, YER079W, GET2, MET6, IES5, AIM11, PUP3, UBC6, AST2, GLE2, SCS2,
GLO3, GLC7, COX15, FTR1, LSM5, MYG1, BUR6, CCA1, TMT1, BMH1, FMP10, SNZ3, EMP47, FMP32, FET5, YPT1, MOB2, CAF16, EPL1, LPD1, SMX2, MDJ1, HSP12, SEC4, SPB4,
LOC1, NIC96, YPI1, RPN11, YFR006W, YFH7, UBP6, MIC19, GSY1, IGD1, LSB3, HIS2, CDC14, QCR6, CDC26, RSC8, ERJ5, KEG1, MRX20, PRE4, RET2, RPN12, HXK1, COS12, YGL262W,
ZRT1, RTG2, RTF1, ANK1, TAN1, EMC4, SHE10, MTC3, VRG4, EDC1, NIF3, MDM34, YGL218W, YGL214W, SKI8, YPT32, COX13, COX4, YGL185C, GTS1, YIP5, MRF1, FLC3, CEG1, RSM23,
SOH1, MET13, NAB2, COQ8, SNF4, TAF6, RMD9, MLC1, SEH1, SRM1, NBP35, YGL088W, MMS2, GUP1, MPC1, HNM1, YGL069C, MNP1, DUO1, RAD6, OLE1, RPT6, RNA15, DST1, YGL042C,
YGL041C, HEM2, PNC1, AGA2, PGD1, PIB2, GET1, CKB1, JAC1, ATE1, ERG4, SCL1, MPO1, COG7, EFM5, SWC4, TFG2, STF2, SEC9, VMA7, DPC29, YGR026W, MSP1, ERV1, GSC2,
ORM1, YGR050C, MUP1, SPT4, YGR064W, MRPL25, PAC10, TWF1, TOM20, MRP13, PIL1, CTT1, SRB5, VMA21, VOA1, CLD1, SHY1, COG2, PHB1, PRE9, LSB1, BTN2, NAT2, MTR3, GTR2,
MRPS35, CLC1, YIP1, CBP4, ERG1, PBP1, TIM13, YGR182C, QCR9, TYS1, TFG1, HGH1, CRH1, PDX1, XKS1, PCT1, CIR1, SER2, TRX2, ZPR1, RSM27, YGR219W, MRPL9, PHB2, NAS6,
MIC26, CPD1, SOL4, PUP2, ENO1, COQ6, APL6, BUD32, SAY1, RTT102, RNH70, CAB4, ARN1, CBP2, GUT1, GOS1, RIM4, AIM17, OTU2, MRP4, LAG1, HSE1, OSH7, QCR10, TCD1,
TIM10, ERG11, SOD2, ARD1, YSC84, YSC83, MAS2, VMA16, PUT2, RRF1, VMA10, DOG2, YHK8, COX6, FYV4, VMA22, RRP3, PTC7, LRP1, RTC3, GAR1, BIG1, GRE3, CDC12, GGA2,
DMA1, COX23, LSM12, CIA2, EPT1, FUR1, ECM14, IGO2, ARO9, SPS100, CRP1, MRPL6, REC104, NMD3, CTR2, SVP26, IKI1, ERG9, CTF8, LNP1, AIM18, RPN10, PPX1, SET5, CRG1,
AIM20, COA1, CCT2, YIL141W, AXL2, TPM2, OM45, FKH1, RRT14, AYR1, QDR2, SDP1, HPM1, YIL108W, FMC1, RSM25, AIM19, SEC28, MAM33, RNR3, ARC15, GPP1, MMF1, AGE2, GVP36,
APQ12, CAP2, EMC5, ATG45, RPB3, HIS6, SNL1, TIR3, NAS2, BET1, CFD1, AIM21, DJP1, IST3, PRI1, DSN1, SQT1, SEC11, LYS1, YJL218W, PEX2, NUC1, ECM25, MNN5, GON7,
MNN11, ATP12, PFD1, ATG27, KRE9, TOH1, QCR8, CIS3, TIM17, RPB4, LCB3, AIM23, MTC1, ASF1, CCT7, PAM16, PHS1, MRPL49, APS3, CCT3, RPC17, YJL009W, CCT8, SYS1, COX16,
PRE3, MHO1, TDH2, SPC1, PEX39, GPI14, YJR015W, MDE1, CPR7, PET191, POL32, CYC1, RPA12, ARP3, YAE1, RFC2, HAM1, OPI3, MOG1, HOC1, CDC11, MIR1, YJR079W, AIM24, ACF4,
YJR084W, TMH11, STE18, YJR087W, EMC2, RPL43B, JJJ3, RSM26, RSM7, YJR114W, TDA4, STE24, ILM1, DMO1, ATP2, YJR124C, ENT3, STR2, XPT1, TIM8, YJR142W, MGM101, DAN1, YRA2, SAC1,
TRP3, EMC3, ADD66, EAP1, MNN4, YKT6, MIA40, MST1, SDS22, ACP1, FAT3, MTR2, STE3, ZRT3, EBP2, MRPL38, YKL169C, MRP49, PIR1, RPS27A, NNR2, MCR1, SDH1, RPT1, MRP8,
SDH3, MRPL31, CMC1, SHE2, PMU1, SRP21, SBA1, RAD27, ABF1, KTI12, UTP11, CWP2, CWP1, YJU3, YKL091C, CYT2, MDH1, PSG1, YNK1, YKL066W, YET1, MPE1, ANR2, PRI2, PTM1,
YKL036C, UGP1, MAK11, SWD2, ATP7, ARC19, MRT4, CAP1, SFT1, MRP17, DID4, OSH6, MRPL13, MEH1, RSC4, YKR012C, PRY2, YPT52, MIC60, VPS51, GMH1, DID2, SPC34, SHB17, PLN1,
RHO4, TFA2, PAM17, CCP1, GPT2, BET3, AIM29, RPF2, DAD2, MRPL20, OMA1, SRP40, PTR2, SDH2, SSA2, POM33, HIF1, EMC6, SOF1, COX17, DRS1, DNM1, SSL1, PAM18, RLP24,
MEU1, IRC25, SDO1, SNF7, SED5, AAT2, RSC58, SMF3, COX12, FCF2, ERG3, FRS1, PER33, SPC3, FYV7, MEF1, SIC1, EMP46, GAA1, NYV1, ERG27, YLR101C, LCL2, CCW12, HOG1,
TML25, SRN2, DCN1, SMD3, PCD1, YLR162W, MAS1, UPS2, DPH5, CBF5, TFS1, SAM1, VTA1, TOS4, EMG1, SKG3, PEX13, HCR1, UPS1, NCW2, PWP1, NOP56, YLR198C, PBA1, YKE2,
COQ9, YLR202C, MSS51, QRI5, HMX1, SEC13, PNP1, CLB4, FRE1, CPR6, YLR217W, COA4, RSA3, UTP13, CDC42, LIP2, SSP120, GSY2, SEC22, DCS1, SMD2, NNT1, GUF1, GCD7, SEC72,
YLR294C, ATP14, YHC1, EXG1, HRI1, ATG39, MRPL15, CDC3, SFH1, TMA10, CHS5, DIC1, ORM2, ILV5, ATG33, YLR363W-A, SSQ1, ARC18, CSR1, CCW14, COX8, BLS1, INA1, PUN1, RPN13,
DIF1, CAR2, LSM3, MRPL4, GAB1, YLR460C, COX14, MSC1, RSC9, NDI1, CTK3, SEC65, CUE4, TSL1, VPS9, YML094C-A, GIM5, PRE8, ATP18, DUS1, CFF1, BET5, POB3, OGG1, SML1,
CMP2, RCF1, TSA1, YOX1, YML6, APT1, UNG1, TAF11, TRM9, ERV25, MRPL39, GLO1, YPT7, MIX17, AIM34, MVP1, TAF4, PLB2, ERG5, UBC7, MRPL3, YMR027W, FAR8, RSF1, EIS1,
MCM1, BUB2, FET3, ABF2, SEC14, YMR090W, AIP1, UTP15, PGM2, SPG4, MED11, FOL3, MGR3, NCW1, PKR1, RRB1, TIF34, SWP1, YIM1, NUP53, AIM36, MRPS8, PAI3, SIP18, FPY1,
SSO2, ADD37, MRPS17, SPG5, MRPL24, RPL36A, VTI1, RAD14, TOM40, ERG12, SCJ1, FSH2, MRPL44, MTF1, RNA1, TAF9, FAA4, GAD1, HOR7, COX7, TIF11, CUE1, PPA2, SCS7, AEP2,
MRPL33, GOT1, YMR294W-A, GSR1, LIP1, YMR304C-A, SCW10, NIP1, GLC8, ELP6, PRE5, YMR315W, SNZ2, RPD3, LEM3, KRE1, ATP11, RFA2, ZIM17, KRI1, MRPS18, BXI1, TOS6, PUS4, RFC3,
PCL1, MRPL10, GOR1, LYP1, YNL266W, IST1, YIF1, GIS2, TEX1, MRPL17, NRD1, NAR1, PDR16, SSU72, NNR1, YNL193W, MRPL19, MRPL22, PSD1, BNI5, PGA1, IGO1, CUZ1, GIM3, RPC31,
MFA2, NAM9, FYV6, TOM22, NRK1, ESBP6, MRP35, TOM70, DMA2, YNL114C, RPC19, NOP15, YNL109W, YNL108C, MIC27, OCA1, RAS2, END3, SWS2, MLF3, LAT1, TOM7, RPL9B, ARP5, POR1,
COX5A, COG5, YIP3, YNL040W, IDH1, NCE103, BCL1, HHT2, HHF2, KTR5, SAM50, PUB1, PBI2, SIS1, MRP7, RLP7, CIT1, LRO1, CSE2, SMM1, TIM23, RCF2, YNR021W, MRPL50, EGO4,
ARC35, MRPS12, RSM19, MRX15, COQ2, TRM112, MSO1, ESF2, YNR061C, MAN2, FRE7, DCP1, SPT20, PEX11, RRP40, CDC33, BSC6, VPS68, TRM11, HRP1, ZEO1, YOL107W, IZH4, COQ3, PHM7,
ATG19, ATP19, BRX1, DSC2, SDH5, NBA1, GPD2, YOL057W, GPM3, AIM39, DDR2, GSH2, NOP12, PRE6, SIL1, MDM38, IFM1, TSR4, TOS7, COQ10, CSI2, RPB11, PFA4, HSP10, SFM1,
TOM6, CKA2, CYT1, CDC21, UFE1, OST3, VPS21, ARF3, YOR102W, OST2, RPT5, GCY1, YOR121C, PFY1, LEO1, CAT5, YOR131C, IRC14, IDH2, PNO1, YOR146W, MRPL23, ISN1, PUP1, PET123,
GET4, DCS2, ALE1, GSP2, TUF1, TOA1, LIP5, MCA1, NOC2, RPB10, AIM41, RCN2, MCT1, DSC3, RPB8, ISU2, MGE1, RPL33B, SRL1, YOR248W, TUM1, TMA16, SEC63, RPT4, GCD1,
RPN8, FSF1, YTM1, TPO4, CAF20, YOR277C, HEM4, FSH3, PLP2, YOR282W, RDL2, YOR289W, RRS1, MUM3, MBF1, DGK1, SNC2, RPA43, PUT4, MSC6, SNX3, PRT1, PRE10, RAD17, ALD4,
FIT2, FIT3, SAM3, ATP15, DIM1, DIP5, YPL261C, CUB1, CLN2, CIN2, YAR1, SUI3, RVB2, CHP1, GRE1, CBP3, SRP72, ETL1, OXR1, APL5, POS5, RTC6, CBC2, MRPL40, COX10,
OYE3, SVS1, RRD2, ODC1, TAF14, HHO1, SPC29, RNY1, TFB2, MRP51, YPL113C, CAR1, YPL108W, MSD1, ELP4, INA17, MGR2, MSY1, PNG1, NOG1, YDC1, RPS9A, ATP4, TIM50, MFM1,
GRX5, KTR6, ARL3, MET31, PHO85, RMI1, SWI1, MRPS16, RET3, AIM45, TIF6, ATP20, CCL1, YOP1, HTS1, TIP41, TIF5, MSF1, YPR050C, MAK3, NHP6A, YPR053C, TFB4, ARO7, ROX1,
OPY2, YPR076W, MRL1, GRS2, RDS3, YPR099C, MRPL51, PRE2, YTH1, RPN7, RPC40, PIS1, YPR123C, CTR1, SCD6, NAT3, SPN1, TOM5, MSS18, RRP9, LOA1, YPR142C, RRP15, YPR148C, NCE102,
PIN3, CUR1, GPH1, RHO1, MRP2, YPR172W, BET2, PRP4, AOS1, SMX3, RPO26, MLC2, RPC82, QCR2, SCEI, ECM1, BOL3, PTA1, RBG1, POP5, SNC1, SAW1, CCR4, TPD3, FUN14,
ERP2, RFA1, SFT2, SCS22, MAP2, MRP21, CMC2, SHP1, PTH2, PTC3, PIN4, SEC17, COR1, PRE7, ERD2, MRPL16, YBL036C, HEK2, PET9, LSM2, NCL1, HAP3, LDB7, HTA2, HTB2,
COQ1, UGA2, HHF1, HHT1, YBR012C, GRX7, CPP1, POA1, SCO2, CDS1, PDX3, CSG2, SCO1, ATP3, REB1, RFS1, YBR053C, TRM7, NRG2, TIP1, BAP2, HSP26, RPG1, RFC5, POL30,
YJL067W, MPM1, DLS1, YJL064W, MRPL8, COA3, LOG1, TIM54, PEP8, TDH1, AIM22, TAD2, BET4, MAD2, YCL012C, EGO2, PCC1, YDR524C-B, IMP21, YER053C-A, YHR050W-A, DPI8, TAR1, YLR154W-B, HSK3,
YLR154C-G, RRT15, YLR361C-A, VMA9, MCO10, SPO24, MNC1, SUS1, YDR524W-C, CMI8, YER145C-A, DPC13, ATG44, MRA1, YAL059C-A, YBR056C-B, YEL034C-A, YEL020C-B, YER067C-A, YFR010W-A, YFR036W-A, YFR052C-A, YHL030W-A, YHR137C-A, YIL156W-A,
YIL142C-A, YIL021C-A, YIL020C-A, YKL156C-A, YKR035C, YLR154W-A, YLR163W-A, YLR437C-A, YOR073W-A, YPR160W-A, YPR160C-A

RNA-seq analysis - WT vs TF Deletion (indirect evidence; Loll-Krippleber 2017, PMID 28916784). Strain BY4741. Condition: Strains were grown in standard minimal media [YNB: 1.7 g/l Difco™ yeast nitrogen base without amino acids and ammonium sulphate (Difco Laboratories), 5 g/l ammonium sulphate and 1% D-glucose], supplemented with the appropriate amino acids and/or bases for plasmid selection. The media used for anaerobic growth were supplemented with 1% (v/v) Tween 80 (polyethylene sorbitan mono-oleate) and 80 μg/ml ergosterol in Tergitol NP40/ethanol (1:1, v/v). Genes negatively regulated (1662):
YBR089W, TIM12, RXT2, YBR096W, CMD1, CBP6, MRPL36, SHE3, CKS1, YBR137W, ATG42, SUP45, MRPS9, ARA1, RPB5, CNS1, IFA38, TOS1, YSY6, ARL1, TYR1, POP7, SEC66, UMP1, ECM31,
EHT1, MBA1, MED8, KTR4, LDH1, FTH1, AME1, NGR1, MCX1, SWC5, YBR232C, PBP2, DAD3, ABD1, GPX2, ENP1, HIS7, MRPS5, DUT1, TRS20, TAE1, MIC12, MRPL37, SDH8, HSM3,
UBX7, PAF1, SAF1, MRPL27, YBR284W, APM3, BSD2, MAL33, MAL32, KRR1, MIC10, KAR4, SPB1, PBN1, LRE1, APA1, KTA1, POF1, GRX1, LSB5, MXR2, STE50, RRP7, BIK1, RNQ1,
FUS1, DCC1, CWH36, RER1, CDC10, MRPL32, RVS161, PET18, HSP30, SYP1, PHO87, IMG1, RSC6, THR4, CTR86, IMG2, FUB1, PAT1, TRX3, TUP1, CDC50, YDL241W, PHO13, GYP7, MFG1,
GCS1, SHS1, SHR3, NHP2, RTN2, MRPL11, RBS1, PPH22, INH1, DLD2, PAR32, YDL172C, UGX2, FAP7, CDC36, CDC9, ENT1, STE7, RPN5, YDL144C, CCT4, CRD1, BPL1, STF1, VCX1,
HNT1, EXP1, YFH1, NUP84, IWR1, RRP42, TMA17, MSS2, NSE4, QRI7, QRI1, GET3, BUG1, RPN6, SRP14, YDL086W, YDL085C-A, MDH3, YET3, COX9, PEX19, UBC9, PBP4, MRP10, MTF2,
NAT1, ARP2, RTK1, GPM2, RPN4, ERP3, NOP1, YDL012C, APC11, RPT2, PTC1, MED2, ATP16, MCD1, TRP1, YDR008C, MIX14, EHD3, ENA5, ENA2, ENA1, RSM10, NRG1, HEM13, BAP3,
VMS1, DET1, CDC34, PST1, EMC10, TGL2, UBC5, YDR061W, AIM7, DOS2, FMP16, PAA1, PET100, TVP23, RRP1, UBC13, GRX3, TVP15, ARX1, TMS1, YDR114C, MRX14, MRPL1, TRM1, DPB4,
SAC6, RUB1, SAN1, MKC7, TAF12, KGD2, CTH1, GIR2, RPA14, ACL4, NBP2, CWC15, SEC1, TAF10, CDC37, STB3, HSP42, HMO1, RSM24, UBC1, SDH4, CSN9, CDC1, CCT6, SLY1,
RVB1, NUP42, MSS116, REF2, SPC19, RAV2, YDR203W, COQ4, MSC2, GCD6, TCP1, MFB1, HTB1, PCF11, YDR230W, COX20, MRPL7, HSP78, CIA1, MSW1, GLO2, RRP45, MGP12, INM2, DPL1,
MHR1, ATP5, BFR2, PRO1, GPI11, HNT2, PMT7, SRB7, GIC2, SSF2, OMS1, MCM21, SWA2, DAD4, MRPL35, TIM11, YDR327W, SKP1, PEX3, GPI8, RQC1, MRPS28, FCF1, HXT7, HXT6,
MRP1, TRP4, SPC110, GGA1, VPS74, ATP17, LSM6, SDH6, ARO10, YRA1, UBA2, IAT4, SPT3, RPT3, URH1, RPB7, MRP20, DFM1, YDR415C, RPN9, TIF35, GPI17, PPM1, MRPL28, STP1,

Regulon: LSM1 regulon
Systematic name: YJL124C
Product: Lsm1p
